1-octadecanoyl-2-(9Z-octadecenoyl)-sn-glycero-3-phosphoethanolamine + L-serine = 1-octadecanoyl-2-(9Z-octadecenoyl)-sn-glycero-3-phospho-L-serine + ethanolamine
Rhea reaction RHEA:40795

Participants:
- 1-octadecanoyl-2-(9Z-octadecenoyl)-sn-glycero-3-phosphoethanolamine [1-stearoyl-2-oleoyl-sn-glycero-3-phosphoethanolamine zwitterion]: CHEBI:75038; formula C41H80NO8P, charge 0; SMILES CCCCCCCC/C=C\CCCCCCCC(=O)O[C@H](COC(=O)CCCCCCCCCCCCCCCCC)COP(=O)([O-])OCC[NH3+]
- L-serine [L-serine zwitterion]: CHEBI:33384; formula C3H7NO3, charge 0; SMILES [NH3+][C@@H](CO)C(=O)[O-]
- 1-octadecanoyl-2-(9Z-octadecenoyl)-sn-glycero-3-phospho-L-serine [1-stearoyl-2-oleoyl-sn-glycero-3-phosphoserine(1−)]: CHEBI:78260; formula C42H79NO10P, charge -1; SMILES CCCCCCCC/C=C\CCCCCCCC(=O)O[C@H](COC(=O)CCCCCCCCCCCCCCCCC)COP(=O)([O-])OC[C@H]([NH3+])C(=O)[O-]
- ethanolamine [ethanolaminium(1+)]: CHEBI:57603; formula C2H8NO, charge 1; SMILES [NH3+]CCO
Reaction SMILES (left to right): CCCCCCCC/C=C\CCCCCCCC(=O)O[C@H](COC(=O)CCCCCCCCCCCCCCCCC)COP(=O)([O-])OCC[NH3+].[NH3+][C@@H](CO)C(=O)[O-]>>CCCCCCCC/C=C\CCCCCCCC(=O)O[C@H](COC(=O)CCCCCCCCCCCCCCCCC)COP(=O)([O-])OC[C@H]([NH3+])C(=O)[O-].[NH3+]CCO
Status: approved, chemically balanced.

Enzymes curated in Swiss-Prot (7 proteins, 7 organisms):
- Mus musculus (Mouse): Ptdss2, Phosphatidylserine synthase 2 (Q9Z1X2; physiological direction left-to-right; experimental; PMID:23071296)
- Cricetulus griseus (Chinese hamster) (Cricetulus barabensis griseus): PTDSS2, Phosphatidylserine synthase 2 (O08888; physiological direction left-to-right; by similarity)
- Danio rerio (Zebrafish) (Brachydanio rerio): ptdss2, Phosphatidylserine synthase 2 (E7EY42; physiological direction left-to-right; by similarity)
- Gallus gallus (Chicken): PTDSS1, Phosphatidylserine synthase 2 (E1BYA3; physiological direction left-to-right; by similarity)
- Homo sapiens (Human): PTDSS2, Phosphatidylserine synthase 2 (Q9BVG9; physiological direction left-to-right; by similarity)
- Rattus norvegicus (Rat): Ptdss2, Phosphatidylserine synthase 2 (B2GV22; physiological direction left-to-right; by similarity)
- Xenopus tropicalis (Western clawed frog) (Silurana tropicalis): ptdss2, Phosphatidylserine synthase 2 (Q08D11; physiological direction left-to-right; by similarity)

Literature: PMID:23071296
